EC 2.7.4.24: diphosphoinositol-pentakisphosphate kinase (BRENDA) (part 2 of 2)
Reaction: ATP + 1D-myo-inositol 5-diphosphate 1,2,3,4,6-pentakisphosphate = ADP + 1D-myo-inositol 1,5-bis(diphosphate) 2,3,4,6-tetrakisphosphate

Protein in Mus musculus: Ppip5k2 (Q6ZQB6) [Yousaf 2018]
Function in Mus musculus: physiological function (mice homozygous for a targeted deletion of the Ppip5k2 phosphatase domain exhibit degeneration of cochlear outer hair cells and elevated hearing thresholds) [Yousaf 2018]
Source tissue in Mus musculus: ear (inner ear, PPIP5K2 is expressed in the cochlear and vestibular sensory hair cells, supporting cells and spiral ganglion neurons) [Yousaf 2018]
Variants in Mus musculus: R837H (variant R837H segregates with DFNB100-associated hearing loss. Mutation reduces the phosphatase activity of PPIP5K2 and elevates its kinase activity) [Yousaf 2018]
Application in Mus musculus: medicine (transition variant R837H segregates with DFNB100-associated hearing loss) [Yousaf 2018]
Names used in Mus musculus: PPIP5K2 (cf. EC 2.7.4.21) [Yousaf 2018]

References:
[Yousaf 2018] Yousaf, R.; Gu, C.; Ahmed, Z.M.; Khan, S.N.; Friedman, T.B.; Riazuddin, S.; Shears, S.B.; Riazuddin, S. Mutations in diphosphoinositol-pentakisphosphate kinase PPIP5K2 are associated with hearing loss in human and mouse (2018), PLoS Genet., 14, e1007297 .